MNXR167614: reaction in the MetaNetX namespace

Reaction: (3R)-hydroxy-(17Z,20Z,23Z,26Z)-dotriacontatetraenoyl-CoA + NADP(+) = 3-oxo-(17Z,20Z,23Z,26Z)-dotriacontatetraenoyl-CoA + H(+) + NADPH
Mass and charge balanced.
Compounds:
- (3R)-hydroxy-(17Z,20Z,23Z,26Z)-dotriacontatetraenoyl-CoA (MNXM146001; chebi:76432), C53H86N7O18P3S, charge -4, SMILES CCCCC/C=C\C/C=C\C/C=C\C/C=C\CCCCCCCCCCCCC[C@@H](O)CC(=O)SCCNC(=O)CCNC(=O)[C@H](O)C(C)(C)COP(=O)([O-])OP(=O)([O-])OC[C@H]1O[C@@H](N2C=NC3=C2N=CN=C3N)[C@H](O)[C@@H]1OP(=O)([O-])[O-]
- NADP(+) (MNXM5; chebi:58349), C21H25N7O17P3, charge -3, SMILES NC(=O)C1=CC=C[N+]([C@@H]2O[C@H](COP(=O)([O-])OP(=O)([O-])OC[C@H]3O[C@@H](N4C=NC5=C4N=CN=C5N)[C@H](OP(=O)([O-])[O-])[C@@H]3O)[C@@H](O)[C@H]2O)=C1
- 3-oxo-(17Z,20Z,23Z,26Z)-dotriacontatetraenoyl-CoA (MNXM146094; chebi:74288), C53H84N7O18P3S, charge -4, SMILES CCCCC/C=C\C/C=C\C/C=C\C/C=C\CCCCCCCCCCCCCC(=O)CC(=O)SCCNC(=O)CCNC(=O)[C@H](O)C(C)(C)COP(=O)([O-])OP(=O)([O-])OC[C@H]1O[C@@H](N2C=NC3=C2N=CN=C3N)[C@H](O)[C@@H]1OP(=O)([O-])[O-]
- H(+) (MNXM1; mnx:PROTON), H, charge 1, SMILES [H+]
- NADPH (MNXM738702; chebi:57783), C21H26N7O17P3, charge -4, SMILES NC(=O)C1=CN([C@@H]2O[C@H](COP(=O)([O-])OP(=O)([O-])OC[C@H]3O[C@@H](N4C=NC5=C4N=CN=C5N)[C@H](OP(=O)([O-])[O-])[C@@H]3O)[C@@H](O)[C@H]2O)C=CC1

The same reaction in each source database:
- Rhea 39383: 3-oxo-(17Z,20Z,23Z,26Z)-dotriacontatetraenoyl-CoA + NADPH + H(+) = (3R)-hydroxy-(17Z,20Z,23Z,26Z)-dotriacontatetraenoyl-CoA + NADP(+)
